Organism: Bos taurus
Type: enzyme
General function: Energy production and conversion
Specific function: Sodium-dependent amino acids transporter that has a broad substrate specificity, with a preference for zwitterionic amino acids. It accepts as substrates all neutral amino acids, including glutamine, asparagine, and branched-chain and aromatic amino acids, and excludes methylated, anionic, and cationic amino acids.

## Associated metabolites
Malonic acid

Protein: Neutral amino acid transporter B(0) (gene SLC1A5, UniProt Q95JC7, BMDBP02138)